Ligand: DHT (made or released through SRD5A2)
Organism: Homo sapiens

Receptors in cell-cell communication lists:
1. AR (Androgen receptor): listed by CellChatDB v2; DHT signalling; non-protein signaling